# leishmanolysin
EC 3.4.24.36
Class: Hydrolases > Acting on peptide bonds (peptidases) > Metalloendopeptidases
Also called: promastigote surface endopeptidase; glycoprotein gp63; Leishmania metalloproteinase; surface acid proteinase; promastigote surface protease

[Reaction]
* Preference for hydrophobic residues at P1 and P1' and basic residues at P2' and P3'. A model nonapeptide is cleaved at -Ala-Tyr!Leu-Lys-Lys-

[Comment]
* A membrane-bound glycoprotein found on the promastigote of various species of Leishmania protozoans. Contains consensus sequence for a zinc-binding site; Z-Tyr-Leu-NHOH is a strong inhibitor. The enzyme can activate its proenzyme by cleavage of the Val100!Val bond. An acid pH optimum is found with certain protein substrates. Type example of peptidase family M8

[Orthologs]
* leishmanolysin (GP63, K01404): Arabidopsis AT5G42620

[History]
* EC 3.4.24.36 created 1992

[References]
* Button LL and McMaster WR. Molecular cloning of the major surface antigen of leishmania. J Exp Med 167:724-9 (1988) PMID:3346625
* Bouvier J et al. Characterization of the promastigote surface protease of Leishmania as a membrane-bound zinc endopeptidase. Mol Biochem Parasitol 37:235-45 (1989) PMID:2608099
* Chaudhuri G et al. Surface acid proteinase (gp63) of Leishmania mexicana. A metalloenzyme capable of protecting liposome-encapsulated proteins from phagolysosomal degradation by macrophages. J Biol Chem 264:7483-9 (1989) PMID:2708373
* Bouvier J et al. Peptide substrate specificity of the membrane-bound metalloprotease of Leishmania. Biochemistry 29:10113-9 (1990) PMID:2271643
